Biosynthesis of monascorubrin in Talaromyces marneffei

Organism: Talaromyces marneffei (NCBI taxon 37727)
Biosynthetic class: PKS
Locus: HM070047.1
Annotation: completeness unknown, quality questionable.

Compounds
- monascorubrin: C23H26O5, 382.1780 Da; SMILES CCCCCCCC(=O)C1=C2C=C3C=C(OC=C3C(=O)[C@@]2(OC1=O)C)/C=C/C; database ids pubchem:12118084

Genes, in cluster order
- ADH01663.1: putative polyketide synthase PKS3. predicted role: biosynthetic; domain order SAT - PKS_KS(Iterative-KS) - PKS_AT - PP-binding - PP-binding - cMT - TD

References: PMID 25335861